Salb-GEM: Transport, extracellular
Organism: Streptomyces albus J1074
67 reactions and 77 genes.
The model file names no subsystems; reactions are grouped by the subsystem or pathway that their identifiers have in BiGG, VMH, KEGG or MetaCyc, so a group may be only a fragment of its pathway.

1. 4-aminobutyrate transport in via proton symport (ABUTt2r)
   4-Aminobutanoate [extracellular] + H+ [extracellular] => 4-Aminobutanoate [cytoplasm] + H+ [cytoplasm]
   Genes: XNR_1788 or XNR_4312 or XNR_4313 or XNR_4315
   Note: Included by getModelFromHomology

2. adenine transport via proton symport (reversible) (ADEt)
   Adenine [extracellular] + H+ [extracellular] <=> Adenine [cytoplasm] + H+ [cytoplasm]
   Genes: XNR_0107 or XNR_0631 or XNR_0655 or XNR_0960 or XNR_2315
   Note: Included by getModelFromHomology

3. 2-oxoglutarate reversible transport via symport (AKGt2r)
   2-Oxoglutarate [extracellular] + H+ [extracellular] <=> 2-Oxoglutarate [cytoplasm] + H+ [cytoplasm]
   Genes: XNR_0214 or XNR_0444 or XNR_0851 or XNR_1300 or XNR_3197 or XNR_4552
   Note: Included by getModelFromHomology

4. D-alanyl-D-alanine (DalaDala) transport via ABC system (ALAALAabc)
   D-Alanyl-D-alanine [extracellular] + ATP [cytoplasm] + H2O [cytoplasm] => ADP [cytoplasm] + D-Alanyl-D-alanine [cytoplasm] + H+ [cytoplasm] + Phosphate [cytoplasm]
   Genes: XNR_0859 or XNR_1138 or XNR_1156 or XNR_1351 or XNR_1352 or XNR_1691 or XNR_1692 or XNR_1697 or (XNR_5801 and XNR_1138) or XNR_1139 or XNR_1155 or XNR_1351 or XNR_1691 or XNR_1692 or XNR_1696 or (XNR_1697 and XNR_1694) or (XNR_1699 and XNR_1693) or (XNR_1698 and XNR_1695) or XNR_1700 or XNR_1138 or XNR_1139 or XNR_1155 or XNR_1351 or XNR_1352 or XNR_1691 or (XNR_1696 and XNR_1138) or XNR_1139 or XNR_1156 or XNR_1351 or XNR_1352 or XNR_1691 or XNR_1692 or XNR_1696 or (XNR_1697 and XNR_1137 and XNR_1135)
   Note: Included by getModelFromHomology

5. L-alanine reversible transport via proton symport (ALAt2r)
   L-Alanine [extracellular] + H+ [extracellular] <=> L-Alanine [cytoplasm] + H+ [cytoplasm]
   Genes: XNR_1788
   Note: Included by getModelFromHomology

6. L-alanine transport in via sodium symport (ALAt4)
   L-Alanine [extracellular] + Sodium [extracellular] => L-Alanine [cytoplasm] + Sodium [cytoplasm]
   Genes: XNR_0402
   Note: Included by getModelFromHomology

7. Aspartate transport via proton symport (2 H) (ASPt2_2)
   L-Aspartate [extracellular] + 2 H+ [extracellular] => L-Aspartate [cytoplasm] + 2 H+ [cytoplasm]
   Genes: XNR_1404
   Note: Included by getModelFromHomology

8. Cob(1)alamin transport via ABC system (CBL1abc), EC 3.6.3.33
   ATP [cytoplasm] + Cob(I)alamin [extracellular] + H2O [cytoplasm] => ADP [cytoplasm] + Cob(I)alamin [cytoplasm] + H+ [cytoplasm] + Phosphate [cytoplasm]
   Genes: XNR_2612 or XNR_4612
   Note: Included by getModelFromHomology

9. D-lactate transport via proton symport (D_LACt2)
   H+ [extracellular] + D-Lactate [extracellular] <=> H+ [cytoplasm] + D-Lactate [cytoplasm]
   Genes: XNR_0837 or XNR_1916
   Note: Included by getModelFromHomology

10. Fumarate transport via proton symport (2 H) (FUMt2_2)
   Fumarate [extracellular] + 2 H+ [extracellular] => Fumarate [cytoplasm] + 2 H+ [cytoplasm]
   Genes: XNR_1404
   Note: Included by getModelFromHomology

11. galactose transport via sodium symport (GALt4)
   D-Galactose [extracellular] + Sodium [extracellular] => D-Galactose [cytoplasm] + Sodium [cytoplasm]
   Genes: XNR_2079
   Note: Included by getModelFromHomology

12. D-glucose transport in via proton symport (GLCt2)
   D-Glucose [extracellular] + H+ [extracellular] => D-Glucose [cytoplasm] + H+ [cytoplasm]
   Genes: XNR_0679 or XNR_1228 or XNR_2146 or XNR_2375 or XNR_2893 or XNR_3136 or XNR_3442 or XNR_3985 or XNR_4108
   Note: Included by getModelFromHomology

13. Glyceraldehyde facilitated diffusion (GLYALDt)
   D-Glyceraldehyde [extracellular] <=> D-Glyceraldehyde [cytoplasm]
   Genes: XNR_5169 or XNR_5755
   Note: Included by getModelFromHomology

14. glycolate transport via proton symport (irreversible) (GLYCLTt2r)
   Glycolate [extracellular] + H+ [extracellular] => Glycolate [cytoplasm] + H+ [cytoplasm]
   Genes: XNR_0837 or XNR_1916
   Note: Included by getModelFromHomology

15. glycolate transport via diffusion (GLYCLTt)
   Glycolate [extracellular] <=> Glycolate [cytoplasm]
   Note: Transport reactions without gene associations to test for growth in draft model

16. glycerol transport via channel (GLYCt)
   Glycerol [cytoplasm] <=> Glycerol [extracellular]
   Genes: XNR_5169 or XNR_5755
   Note: Included by getModelFromHomology

17. glycine reversible transport via proton symport (GLYt2r)
   Glycine [extracellular] + H+ [extracellular] <=> Glycine [cytoplasm] + H+ [cytoplasm]
   Genes: XNR_1788
   Note: Included by getModelFromHomology

18. glycine transport in via sodium symport (GLYt4)
   Glycine [extracellular] + Sodium [extracellular] => Glycine [cytoplasm] + Sodium [cytoplasm]
   Genes: XNR_0402
   Note: Included by getModelFromHomology

19. guanosine transport in via proton symport (GSNt2)
   Guanosine [extracellular] + H+ [extracellular] => Guanosine [cytoplasm] + H+ [cytoplasm]
   Genes: XNR_2375 or XNR_3136 or XNR_4108
   Note: Included by getModelFromHomology

20. guanine transport in via proton symport (GUAt2r)
   Guanine [extracellular] + H+ [extracellular] => Guanine [cytoplasm] + H+ [cytoplasm]
   Genes: XNR_0107 or XNR_0631 or XNR_0960
   Note: Included by getModelFromHomology

21. Guanine transport via diffusion (GUAt)
   Guanine [extracellular] <=> Guanine [cytoplasm]
   Note: Transport reactions without gene associations to test for growth in draft model

22. L-idonate transport via proton symport, reversible (IDONt2r), EC 3.6.3
   H+ [extracellular] + L-Idonate [extracellular] <=> H+ [cytoplasm] + L-Idonate [cytoplasm]
   Genes: XNR_5145 or XNR_5791
   Note: Included by getModelFromHomology

23. potassium transport in via proton symport (Kt2)
   H+ [extracellular] + potassium [extracellular] => H+ [cytoplasm] + potassium [cytoplasm]
   Genes: XNR_3059
   Note: Included by getModelFromHomology

24. L-lysine transport in via proton symport (LYSt2r)
   H+ [extracellular] + L-Lysine [extracellular] => H+ [cytoplasm] + L-Lysine [cytoplasm]
   Genes: XNR_1788
   Note: Included by getModelFromHomology

25. L-lactate reversible transport via proton symport (L_LACt2r)
   H+ [extracellular] + L-Lactate [extracellular] <=> H+ [cytoplasm] + L-Lactate [cytoplasm]
   Genes: XNR_0837 or XNR_1916
   Note: Included by getModelFromHomology

26. maltopentaose transport via ABC system (MALTPTabc)
   ATP [cytoplasm] + H2O [cytoplasm] + Maltopentaose [extracellular] => ADP [cytoplasm] + H+ [cytoplasm] + Maltopentaose [cytoplasm] + Phosphate [cytoplasm]
   Genes: (XNR_4646 and XNR_4645 and XNR_4644 and XNR_1176) or XNR_1804 or XNR_2552 or XNR_5211
   Note: Included by getModelFromHomology

27. maltotetraose transport via ABC system (MALTTTRabc), EC 3.6.3
   ATP [cytoplasm] + H2O [cytoplasm] + Maltotetraose [extracellular] => ADP [cytoplasm] + H+ [cytoplasm] + Maltotetraose [cytoplasm] + Phosphate [cytoplasm]
   Genes: (XNR_4646 and XNR_4645 and XNR_4644 and XNR_1176) or XNR_1804 or XNR_2552 or XNR_5211
   Note: Included by getModelFromHomology

28. ammonia reversible transport (NH4t)
   Ammonium [extracellular] <=> Ammonium [cytoplasm]
   Genes: XNR_1224
   Note: Included by getModelFromHomology

29. NMN permease (NMNP)
   NMN [extracellular] => NMN [cytoplasm]
   Genes: XNR_5407
   Note: Included by getModelFromHomology

30. phosphate reversible transport via symport (PIt2r)
   H+ [extracellular] + Phosphate [extracellular] <=> H+ [cytoplasm] + Phosphate [cytoplasm]
   Genes: XNR_3244 or XNR_4975
   Note: Included by getModelFromHomology

31. L-proline reversible transport via proton symport (PROt2r)
   H+ [extracellular] + L-Proline [extracellular] <=> H+ [cytoplasm] + L-Proline [cytoplasm]
   Genes: XNR_1775
   Note: Included by getModelFromHomology

32. putrescine transport in via proton symport (PTRCt2)
   H+ [extracellular] + Putrescine [extracellular] => H+ [cytoplasm] + Putrescine [cytoplasm]
   Genes: XNR_4144
   Note: Included by getModelFromHomology

33. Urea transport via facilitate diffusion (UREAt)
   Urea [extracellular] <=> Urea [cytoplasm]
   Genes: XNR_5169 or XNR_5755
   Note: Included by getModelFromHomology

34. xylitol transport via ABC system (XYLTabc)
   ATP [cytoplasm] + H2O [cytoplasm] + Xylitol [extracellular] => ADP [cytoplasm] + H+ [cytoplasm] + Phosphate [cytoplasm] + Xylitol [cytoplasm]
   Genes: (XNR_0970 and XNR_0971 and XNR_0969 and XNR_1176) or XNR_1804 or XNR_2552 or XNR_5211
   Note: Included by getModelFromHomology

35. Citrate transport via proton symport (CITt2)
   Citrate [extracellular] + H+ [extracellular] => Citrate [cytoplasm] + H+ [cytoplasm]
   Genes: XNR_4481
   Note: Included by getModelFromHomology

36. acetate transport via proton symport (ACt2r)
   Acetate [extracellular] + H+ [extracellular] <=> Acetate [cytoplasm] + H+ [cytoplasm]
   Note: Transport reactions without gene associations to test for growth in draft model

37. (R)-3-Hydroxybutanoate transport via proton symport (BHBt)
   H+ [extracellular] + (R)-3-Hydroxybutanoate [extracellular] <=> (R)-3-Hydroxybutanoate [cytoplasm] + H+ [cytoplasm]
   Note: Transport reactions without gene associations to test for growth in draft model

38. Biotin transport via proton symport (BTNt2i)
   Biotin [extracellular] + H+ [extracellular] => Biotin [cytoplasm] + H+ [cytoplasm]
   Note: Transport reactions without gene associations to test for growth in draft model

39. Lysine/Cadaverine antiporter (CADVt)
   1,5-Diaminopentane [cytoplasm] + H+ [extracellular] + L-Lysine [extracellular] => H+ [cytoplasm] + L-Lysine [cytoplasm] + 1,5-Diaminopentane [extracellular]
   Note: Transport reactions without gene associations to test for growth in draft model

40. copper transport in via permease (no H+) (CU2t)
   Cu2+ [extracellular] => Cu2+ [cytoplasm]
   Note: Transport reactions without gene associations to test for growth in draft model

41. deoxyadenosine transport in via proton symport (DADNt2)
   Deoxyadenosine [extracellular] + H+ [extracellular] => Deoxyadenosine [cytoplasm] + H+ [cytoplasm]
   Note: Transport reactions without gene associations to test for growth in draft model

42. M-diaminopimelic acid ABC transport (DAPabc)
   ATP [cytoplasm] + H2O [cytoplasm] + meso-2,6-Diaminoheptanedioate [extracellular] => meso-2,6-Diaminoheptanedioate [cytoplasm] + ADP [cytoplasm] + H+ [cytoplasm] + Phosphate [cytoplasm]
   Note: Transport reactions without gene associations to test for growth in draft model

43. deoxycytidine transport in via proton symport (DCYTt2)
   Deoxycytidine [extracellular] + H+ [extracellular] => Deoxycytidine [cytoplasm] + H+ [cytoplasm]
   Note: Transport reactions without gene associations to test for growth in draft model

44. deoxyguanosine transport in via proton symport (DGSNt2)
   Deoxyguanosine [extracellular] + H+ [extracellular] => Deoxyguanosine [cytoplasm] + H+ [cytoplasm]
   Note: Transport reactions without gene associations to test for growth in draft model

45. deoxyinosine transport in via proton symport (DINSt2)
   Deoxyinosine [extracellular] + H+ [extracellular] => Deoxyinosine [cytoplasm] + H+ [cytoplasm]
   Note: Transport reactions without gene associations to test for growth in draft model

46. deoxyribose transport via diffusion (DRIBt)
   Deoxyribose [extracellular] <=> Deoxyribose [cytoplasm]
   Note: Transport reactions without gene associations to test for growth in draft model

47. deoxyuridine transport in via proton symport (DURIt2)
   Deoxyuridine [extracellular] + H+ [extracellular] => Deoxyuridine [cytoplasm] + H+ [cytoplasm]
   Note: Transport reactions without gene associations to test for growth in draft model

48. ethanolamine transport in via proton symport (ETHAt2)
   Ethanolamine [extracellular] + H+ [extracellular] => Ethanolamine [cytoplasm] + H+ [cytoplasm]
   Note: Transport reactions without gene associations to test for growth in draft model

49. Indole transport via proton symport, reversible (INDOLEt2r)
   H+ [extracellular] + Indole [extracellular] <=> H+ [cytoplasm] + Indole [cytoplasm]
   Note: Transport reactions without gene associations to test for growth in draft model

50. L-lyxose transport via ABC system (LYXabc)
   ATP [cytoplasm] + H2O [cytoplasm] + L-Lyxose [extracellular] => ADP [cytoplasm] + H+ [cytoplasm] + Phosphate [cytoplasm] + L-Lyxose [cytoplasm]
   Note: Transport reactions without gene associations to test for growth in draft model

51. malate transport via proton symport (3 H) (MALt2_3)
   3 H+ [extracellular] + L-Malate [extracellular] => 3 H+ [cytoplasm] + L-Malate [cytoplasm]
   Note: Transport reactions without gene associations to test for growth in draft model

52. D-mannose transport in via proton symport (MANt2)
   H+ [extracellular] + D-Mannose [extracellular] => H+ [cytoplasm] + D-Mannose [cytoplasm]
   Note: Transport reactions without gene associations to test for growth in draft model

53. melibiose transport in via symport (MELIBt2)
   H+ [extracellular] + Melibiose [extracellular] => H+ [cytoplasm] + Melibiose [cytoplasm]
   Note: Transport reactions without gene associations to test for growth in draft model

54. Nicotinic acid uptake (NACt)
   Nicotinate [extracellular] => Nicotinate [cytoplasm]
   Note: Transport reactions without gene associations to test for growth in draft model

55. pyruvate reversible transport via proton symport (PYRt2)
   H+ [extracellular] + Pyruvate [extracellular] <=> H+ [cytoplasm] + Pyruvate [cytoplasm]
   Note: Transport reactions without gene associations to test for growth in draft model

56. L-serine transport via sodium symport (SERt4)
   Sodium [extracellular] + L-Serine [extracellular] <=> Sodium [cytoplasm] + L-Serine [cytoplasm]
   Note: Transport reactions without gene associations to test for growth in draft model

57. thymine transport out via proton antiport, reversible (THYMt3r)
   H+ [extracellular] + Thymine [cytoplasm] <=> H+ [cytoplasm] + Thymine [extracellular]
   Note: Transport reactions without gene associations to test for growth in draft model

58. uridine transport in via proton symport, reversible (URIt2)
   H+ [extracellular] + Uridine [extracellular] <=> H+ [cytoplasm] + Uridine [cytoplasm]
   Note: Transport reactions without gene associations to test for growth in draft model

59. xanthine transport via facilitated diffusion (XANt)
   Xanthine [extracellular] <=> Xanthine [cytoplasm]
   Note: Transport reactions without gene associations to test for growth in draft model

60. Xanthosine transport via proton symport (XTSNt2)
   H+ [extracellular] + Xanthosine [extracellular] <=> H+ [cytoplasm] + Xanthosine [cytoplasm]
   Note: Transport reactions without gene associations to test for growth in draft model

61. CO2 transporter via diffusion (CO2t)
   CO2 [extracellular] <=> CO2 [cytoplasm]
   Genes: none (spontaneous)
   Note: Included from gap-filling with RAVEN

62. H2O transport via diffusion (H2Ot)
   H2O [extracellular] <=> H2O [cytoplasm]
   Genes: none (spontaneous)
   Note: Included from gap-filling with RAVEN

63. o2 transport via diffusion (O2t)
   O2 [extracellular] <=> O2 [cytoplasm]
   Genes: none (spontaneous)
   Note: Included from gap-filling with RAVEN

64. sodium transport out via proton antiport (NAt3_1)
   H+ [extracellular] + Sodium [cytoplasm] => H+ [cytoplasm] + Sodium [extracellular]
   Genes: XNR_0857 or XNR_2220 or XNR_4719
   Note: Included for functional fructose metabolism

65. Citrate transport via succinate antiport (CITt7)
   Citrate [extracellular] + Succinate [cytoplasm] => Citrate [cytoplasm] + Succinate [extracellular]
   Genes: XNR_4736
   Note: Included by getModelFromHomology

66. succinate transport via proton symport (2 H) (SUCCt2_2)
   2 H+ [extracellular] + Succinate [extracellular] => 2 H+ [cytoplasm] + Succinate [cytoplasm]
   Genes: XNR_1404
   Note: Included by getModelFromHomology

67. succintate transport via proton symport (3 H) (SUCCt2_3)
   3 H+ [extracellular] + Succinate [extracellular] => 3 H+ [cytoplasm] + Succinate [cytoplasm]
   Note: Transport reactions without gene associations to test for growth in draft model